BUB1
Type: protein
Organism: Homo sapiens
Identifier: O43683
Protein name: Mitotic checkpoint serine/threonine-protein kinase BUB1

Curated causal relations that act on it:
KNL1 (Outer kinetochore KNL1 complex subunit KNL1) up-regulates BUB1 by binding.
  Evidence (PMID 17981135; Homo sapiens): Association of the amino and middle domain of blinkin with the tpr domains in the amino termini of bubr1 and bub1 is essential for bubr1 and bub1 to execute their distinct mitotic functions

ATM (Serine-protein kinase ATM) up-regulates BUB1 by phosphorylation at Ser314 (SHEDLPAsQERSEVN).
  Evidence (PMID 22099307; Homo sapiens): We also demonstrate that mitotically activated atm phosphorylates bub1, a critical kinetochore protein, on ser314. Atm-mediated bub1 ser314 phosphorylation is required for bub1 activity and is essential for the activation of the spindle checkpoint

AURKB (Aurora kinase B) up-regulates the activity of BUB1 by phosphorylation.
  Evidence (PMID 34861183; Homo sapiens): Although our analysis identified only one of the 15 sites implicated in Bub1-Mad1 interaction, it suggests that following its rapamycin-induced dimerization, Ipl1 phosphorylates Bub1, and potentially Mad1, to drive eSAC signaling.

BUB1 (Mitotic checkpoint serine/threonine-protein kinase BUB1) up-regulates the activity of BUB1 by phosphorylation at Ser969 (FTAKCETsGFQCVEM).
  Evidence (PMID 26658523; in vitro): Conversely, Bub1 is an active kinase regulated by intra-molecular phosphorylation at the P+1 loop.

CDK1 (Cyclin-dependent kinase 1) up-regulates BUB1 by phosphorylation at Thr609 (SAAQLAStPFHKLPV).
  Evidence (PMID 16760428; Homo sapiens): The plk1-bub1 interaction requires the polo-box domain (pbd) of plk1 and is enhanced by cyclin-dependent kinase 1 (cdk1)-mediated phosphorylation of bub1 at t609

PLK1 (Serine/threonine-protein kinase PLK1) up-regulates the activity of BUB1 by phosphorylation.
  Evidence (PMID 25540073; Homo sapiens): Note that PLK1 phosphorylates and activates BUB1 to localize it to the kinetochore, phosphorylates and inhibits the negative regulator PKMYTI and interacts with the G1/S kinase Cdc7p to target it to initiation complexes late in G1.

TTK (Dual specificity protein kinase TTK) up-regulates the activity of BUB1 by phosphorylation at Thr461 (SKVQPSPtVHTKEAL).
  Evidence (PMID 28072388; Homo sapiens): After Cdk1 phosphorylates Bub1 S459, Mps1 then phosphorylates Bub1 T461 (b).